Organism: Saccharomyces cerevisiae S288C
EC: 2.6.1.1
Location: Mitochondrion matrix
General function: Involved in transferase activity, transferring nitrogenous groups
Specific function: Plays a key role in amino acid metabolism. Important for metabolite exchange between mitochondria and cytosol

Reactions:
L-Glutamic acid + Oxalacetic acid => L-Aspartic acid + Oxoglutaric acid
L-Aspartic acid + Oxoglutaric acid => Oxalacetic acid + L-Glutamic acid
L-Aspartic acid + Oxoglutaric acid <=> L-Glutamic acid + Oxalacetic acid
Oxoglutaric acid + erythro-4-hydroxy-L-glutamic acid => 4-hydroxy-2-oxoglutaric acid + L-Glutamic acid
L-Glutamic acid + (4-hydroxyphenyl)pyruvic acid => L-Tyrosine + Oxoglutaric acid

Pathways:
Asparagine metabolism (PW002274); Aspartate metabolism (PW002375); Phenylalanine metabolism (PW002437); Tyrosine metabolism (PW002441); Alanine, aspartate and glutamate metabolism (ec00250); Arginine and proline metabolism (ec00330); Cysteine and methionine metabolism (ec00270); Phenylalanine metabolism (ec00360); Phenylalanine, tyrosine and tryptophan biosynthesis (ec00400)

Metabolites:
Oxoglutaric acid; Oxalacetic acid; L-Glutamic acid; L-Tyrosine; erythro-4-hydroxy-L-glutamic acid; 4-hydroxy-2-oxoglutaric acid; L-Aspartic acid; (4-hydroxyphenyl)pyruvic acid

Gene Ontology:
Function: catalytic activity; transferase activity; binding; transferase activity, transferring nitrogenous groups; transaminase activity; cofactor binding; pyridoxal phosphate binding
Process: metabolic process; biosynthetic process; cellular metabolic process; cellular amino acid and derivative metabolic process; cellular amino acid metabolic process

References:
PMID 1482685, PMID 8109175, PMID 8196765, PMID 14562095, PMID 14562106, PMID 14576278, PMID 16823961

Protein: Aspartate aminotransferase, mitochondrial (AAT1, YKL106W, UniProt Q01802); also called Transaminase A